A biochemical reaction

Equation
5-Methoxy-2-methyl-3-(all-trans-polyprenyl)benzene-1,4-diol + Prephenate + Acceptor <=> 3-Demethylubiquinol + Phenylpyruvate + CO2 + Reduced acceptor

Compounds
* CO2 (C00011, CO2)
* Acceptor (C00028)
* Reduced acceptor (C00030)
* Phenylpyruvate (C00166, C9H8O3)
* Prephenate (C00254, C10H10O6)
* 5-Methoxy-2-methyl-3-(all-trans-polyprenyl)benzene-1,4-diol (C19859, C13H18O3(C5H8)n)
* 3-Demethylubiquinol (C21860, C13H18O4(C5H8)n)

Substrate-product pairs
* 5-Methoxy-2-methyl-3-(all-trans-polyprenyl)benzene-1,4-diol / 3-Demethylubiquinol (RC00236)

Pathways
* Ubiquinone and other terpenoid-quinone biosynthesis (map00130)
* Metabolic pathways (map01100)
* Biosynthesis of secondary metabolites (map01110)
* Biosynthesis of cofactors (map01240)

Modules
* Ubiquinone biosynthesis, O2-independent, prokaryotes, chorismate (+ polyprenyl-PP) => ubiquinol (M00989)

This reaction is 5-methoxy-2-methyl-3-(all-trans-polyprenyl)benzene-1,4-diol,acceptor:2-(all-trans-polyprenyl)phenol oxidoreductase (3-hydroxylating).
KEGG reaction R13441

Enzymes
* 2-(all-trans-polyprenyl)phenol 6-hydroxylase (prephenate) (EC 1.97.1.15)

Orthologs
* 2-(all-trans-polyprenyl)phenol 6-hydroxylase (prephenate) UbiU (ubiU, K24844): E. coli ubiU
* 2-(all-trans-polyprenyl)phenol 6-hydroxylase (prephenate) UbiV (ubiV, K24845): E. coli ubiV

Comment
* general reaction
